Organisms with evidence: Aspergillus nidulans
Source: MetaCyc
The source copy stores no step order; order and directions below are inferred from shared metabolites.

Reaction steps:
1. S-adenosyl-L-methionine + L-tyrosine => S-adenosyl-L-homocysteine + O-methyl-L-tyrosine + H+ (EC 2.1.1.-)
   no enzyme is linked to this step in the database
2. S-adenosyl-L-methionine + anthranilate + O-methyl-L-tyrosine + 2 ATP => 4'-methoxycyclopeptine + 2 AMP + 2 diphosphate + S-adenosyl-L-homocysteine + 2 H+ (EC 6.3.2.40)
   enzyme: 4'-methoxycyclopeptine synthetase, gene not recorded
   enzyme: 4'-methylcyclopenin synthetase [Emericella nidulans], encoded by AsqK
3. 4'-methoxycyclopeptine + 2-oxoglutarate + oxygen => 4'-methoxydehydrocyclopeptine + succinate + CO2 + H2O (EC 1.14.20)
   enzyme: 4'-methoxycyclopeptine oxygenase, gene not recorded (protein 4'-methoxycyclopenine synthase)
   enzyme: 4'-methylcyclopenin dioxygenase [Emericella nidulans], encoded by AsqJ
4. 4'-methoxydehydrocyclopeptine + 2-oxoglutarate + oxygen => (-)-4'-methoxycyclopenine + succinate + CO2 (EC 1.14.11)
   enzyme: 4'-methoxydehydrocyclopeptine oxygenase, gene not recorded (protein 4'-methoxycyclopenine synthase)
   enzyme: 4'-methoxycyclopenine synthase [Emericella nidulans], encoded by AsqJ
5. (-)-4'-methoxycyclopenine => 4'-methoxyviridicatin + methyl isocyanate + H+ (EC 4.1.99.r)
   enzyme: 4'-methoxyviridicatin synthase, gene not recorded
6. 4'-methoxyviridicatin + oxygen + 2 NADPH + 3 H+ => yaequinolone A2 + H2O + 2 NADP+ (EC 1.14.13.-)
   enzyme: 4'-methoxyviridicatin 4-monooxygenase, gene not recorded
7. S-adenosyl-L-methionine + yaequinolone A2 => S-adenosyl-L-homocysteine + quinolinone A + H+ (EC 2.1.1.-)
   no enzyme is linked to this step in the database
8. quinolinone A + oxygen + NADPH + H+ => quinolinone B + H2O + NADP+ (EC 1.14.13.-)
   no enzyme is linked to this step in the database

Genes (2): AsqK, AsqJ

This is the pathway quinolinone B biosynthesis

Identifier: PWY-7705
Pathway class: Alkaloid Biosynthesis
Expected taxonomic range: Fungi
